# GA-binding protein transcription factor, alpha
KEGG ortholog K09441
Symbol: GABPA

## Functional classification
  KEGG Orthology (KO) > Brite Hierarchies > Protein families: genetic information processing > Transcription factors
  Transcription factors > Eukaryotic type > Helix-turn-helix > Tryptophan clusters Ets-type

## Genes in model organisms
  Homo sapiens (human): GABPA
  Mus musculus (house mouse): Gabpa
  Drosophila melanogaster (fruit fly): Ets97D
  Rattus norvegicus (rat): Gabpa
  Danio rerio (zebrafish): gabpa

## References
  Wu H et al. The Ets transcription factor GABP is a component of the hippo pathway essential for growth and antioxidant defense. Cell Rep 3:1663-77 (2013) doi:10.1016/j.celrep.2013.04.020
